Reaction: sulfate (MNXM58) [side 1] + 2 chloride (MNXM735978) [side 2] = sulfate (MNXM58) [side 2] + 2 chloride (MNXM735978) [side 1]
Mass and charge balanced. Transport between compartments.
Compounds:
- sulfate (MNXM58; chebi:16189), O4S, charge -2, SMILES O=S(=O)([O-])[O-]
- chloride (MNXM735978; chebi:17996), Cl, charge -1, SMILES [Cl-]

The same reaction in each source database:
- BiGG: Sulfate [cytosol] + 2 Chloride [extracellular] = 2 Chloride [cytosol] + Sulfate [extracellular]
- Rhea: sulfate(out) + 2 chloride(in) = sulfate(in) + 2 chloride(out)

Names: Sulfate transport via chloride countertransport (2:2)

Source identifiers: BiGG SO4CLtex, Rhea 75091
MetaNetX MNXR104461
